AKR1C3
Class: enzyme
Family: Prostaglandin synthases
Genes: human AKR1C3; mouse Akr1c18; rat Akr1c3

Ligands:
Approved drug: tolfenamic acid (inhibitor, inhibition; pKi 8.1; human; PMID 17166832)
KV-37 (inhibitor, inhibition, selective; human; PMID 29891491)
RJG-2051 (inhibitor, inhibition; pIC50 7.5; human; PMID 40277220)
RJG-2051 (inhibitor, inhibition, selective; pIC50 7.9; human; PMID 40277220)
S19-1011 (inhibitor, inhibition, selective; pIC50 7.6; human; PMID 36566714)
SM-27 (inhibitor, inhibition; pIC50 8.1; human; PMID 42470376)
compound 1 [Lolli et al., 2019] (inhibitor, inhibition, selective; pIC50 6.5; human; PMID 30996776)